Biliverdin reductase A (BLVRA, UniProt P53004)

Organism: Homo sapiens
Cofactors: Zinc
EC: 1.3.1.24

Function
Reduces the gamma-methene bridge of the open tetrapyrrole, biliverdin IX alpha, to bilirubin with the concomitant oxidation of a NADH or NADPH cofactor.

Reactions catalysed
Biliverdin + NAD => Bilirubin + NADH
Biliverdin => Bilirubin